Deposition of energy leading to occurrence of cataracts (part 1 of 2)
Adverse outcome pathway 478, AOP-Wiki. Short name: Deposition of energy leading to cataracts
OECD status: WPHA/WNT Endorsed

Abstract:
An AOP was developed describing a simplified path from “deposition of energy” (MIE; KE#1686) to cataracts (AO; KE#2083). The AOP is initiated by deposition of energy resulting in oxidative stress (KE#1392) within cells from increased free radical generation. If this exceeds antioxidant defence mechanisms, the oxidative stress, in turn, can damage molecules, the most well-studied include DNA and proteins. Within the lens of the eye modified proteins (KE#2081) can aggregate, such as crystalline, and if not eliminated, can accumulate resulting in lens opacity. Concurrently, unmanaged oxidative stress can increase oxidative DNA damage (KE#1634) leading to DNA strand breaks (KE#1635). If these lesions are inadequately repaired (KE#155), an increase mutation frequency (KE#185) in critical genes and chromosomal aberrations (KE#1636) can occur. Mutations in genes associated with cell cycling can lead to uncontrolled cell proliferation (KE#870) of lens epithelial cells and the eventual AO, cataracts. The overall assessment of this AOP indicates high biological plausibility of the KERs as they are well established and understood; moderate levels of evidence support the essentiality and the Bradford-Hill empirical evidence criteria; low weight of evidence was identified for quantitative understanding across adjacent relationships, with some uncertainties and inconsistencies in mechanisms. Broadly, the information presented in this AOP can be used to support the review of radiation effects classification and broadly the system of radiological protection.

Events in order:
1. Molecular initiating event: Deposition of Energy [molecular level]
2. Key event: Increase, Oxidative Stress [molecular level]
3. Key event: Increased Modified Proteins [molecular level]
4. Key event: Increase, Oxidative DNA damage [molecular level]
5. Key event: Increase, DNA strand breaks [molecular level]
6. Key event: Inadequate DNA repair [cellular level]
7. Key event: Increase, Mutations [molecular level]
8. Key event: Increase, Chromosomal aberrations [cellular level]
9. Key event: Increase, Cell Proliferation [cellular level]
10. Adverse outcome: Occurrence of Cataracts [organ level]

Causal links:
- Deposition of Energy leads to Increase, DNA strand breaks (adjacent, evidence high, quantitative understanding high)
- Deposition of Energy leads to Increase, Oxidative Stress (adjacent, evidence high, quantitative understanding high)
- Deposition of Energy leads to Increased Modified Proteins (adjacent, evidence moderate, quantitative understanding moderate)
- Increase, Oxidative Stress leads to Increase, Oxidative DNA damage (adjacent, evidence moderate, quantitative understanding low)
- Increase, Oxidative Stress leads to Increase, DNA strand breaks (adjacent, evidence moderate, quantitative understanding low)
- Increase, Oxidative Stress leads to Increased Modified Proteins (adjacent, evidence moderate, quantitative understanding low)
- Increase, Oxidative DNA damage leads to Inadequate DNA repair (adjacent, evidence moderate, quantitative understanding low)
- Increased Modified Proteins leads to Occurrence of Cataracts (adjacent, evidence moderate, quantitative understanding low)
- Increase, Oxidative DNA damage leads to Increase, DNA strand breaks (adjacent, evidence low, quantitative understanding low)
- Increase, DNA strand breaks leads to Inadequate DNA repair (adjacent, evidence moderate, quantitative understanding moderate)
- Inadequate DNA repair leads to Increase, Mutations (adjacent, evidence high, quantitative understanding low)
- Inadequate DNA repair leads to Increase, Chromosomal aberrations (adjacent, evidence low, quantitative understanding low)
- Increase, Mutations leads to Increase, Cell Proliferation (adjacent, evidence moderate, quantitative understanding low)
- Increase, Chromosomal aberrations leads to Increase, Cell Proliferation (adjacent, evidence moderate, quantitative understanding low)
- Increase, Cell Proliferation leads to Occurrence of Cataracts (adjacent, evidence moderate, quantitative understanding low)
- Deposition of Energy leads to Increase, Oxidative DNA damage (non-adjacent, evidence moderate, quantitative understanding moderate)
- Deposition of Energy leads to Increase, Mutations (non-adjacent, evidence high, quantitative understanding high)
- Deposition of Energy leads to Increase, Chromosomal aberrations (non-adjacent, evidence high, quantitative understanding high)
- Deposition of Energy leads to Increase, Cell Proliferation (non-adjacent, evidence moderate, quantitative understanding moderate)
- Deposition of Energy leads to Occurrence of Cataracts (non-adjacent, evidence high, quantitative understanding high)
- Increase, Oxidative Stress leads to Occurrence of Cataracts (non-adjacent, evidence moderate, quantitative understanding low)
- Inadequate DNA repair leads to Occurrence of Cataracts (non-adjacent, evidence low, quantitative understanding low)

Prototypical stressors: Ionizing Radiation

Taxa (evidence): human (high), mouse (high), rat (high), rhesus monkeys (moderate), rabbit (moderate), guinea pig (moderate)
Life stages: All life stages (high)
Sex: Male (high), Female (high)

Background:
Cataracts, one of the leading causes of blindness, are a progressive condition in which the lens of the eye develops opacities and becomes cloudy, resulting in blurred vision as well as glare and haloes around lights (National Eye Institute, 2022). For this AOP, a cataract is defined when over 5% of the lens is opacified. Cataracts typically occur after the age of 50 in humans, as an age-related disease (Liu et al., 2017); however, progression of this disease can be initiated or accelerated after exposure to a variety of agents, one of which is radiation.
For radiation induced cataracts, most research shows that the anatomical location is within the posterior sub capsular region of the eye with limited occurrence in the cortical and nuclear region. Available epidemiological evidence confirms a positive statistically significant association between radiation exposure and cataracts (Nakashima et al., 2006; Worgul et al., 2007; Chylack et al., 2012; Little et al., 2018). The data comes from Chernobyl workers, radiologic technologists, and patients exposed to radiation through medical procedures, with the most compelling evidence derived from atomic bomb survivors. Although there is concern for the role of long duration space flight missions in cataract formation, there is limited data from astronauts.
In 2012, the International Commission on Radiological Protection (ICRP) recommended lowering the occupational eye lens dose limit from 150 mSv per year to an average of 20 mSv, with no single year exceeding 50 mSv. This revision was based on new evidence from both radiobiological studies and relevant epidemiological data. Assessment of the literature indicated a threshold dose for radiation induced cataracts of about 0.5 Gy (ICRP, 2012). This change in exposure limit has led to a need to further understand radiation-induced effects at lower doses and dose-rates. It is believed the progression of cataracts at high doses and s higher dose-rates generally induce more damage than lower dose-rates (Brooks et al., 2016).
This AOP provides a summary of the relevant studies and endpoints that can inform future research designed to understand the role of radiation in causing cataracts. Assays and study designs spanning biological levels of organization across relevant models were identified, with the end goal to improve testing strategies and understanding in risk from low dose low dose-rate exposures.

Development strategy:
The present AOP is a component of a broader network that links the deposition of energy with three AOs of vascular remodeling, bone loss, and learning and memory impairment. The network is intended to demonstrate the interconnectivity in mechanisms of diseases. The strategy for developing this network began with the creation of a hypothesized set of KEs and KERs identified through narrative review of key literature as well as extensive subject matter expert consultation.
Many KEs were proposed for the preliminary network; however, attention was focused on those deemed most established for disease progression, routinely and robustly measurable and which had greatest biological plausibility for connectivity to the rest of the pathway. The preliminary network served as the basis for the next stage of development in which a scoping review methodology was used to collect a weight of evidence (WOE). Details of the methodology are described by Kozbenko et al. and are summarized below (Kozbenko et al., 2022).
In short, literature collection consisted of structured database searches, followed by prioritization and screening stages. Focused searches were completed for each of the KERs in the pathway using combinations of key words related to involved KEs, as well as an overarching search, collecting all references broadly related to the MIE and AO. Following the literature searches, the results were processed in two stages to determine their inclusion in the pathway’s WOE. Both stages determined reference relevance according to inclusion and exclusion criteria that had been outlined prior to screening in a PEOE (Population, Exposure, Outcome, and Endpoint) statement.
In the first phase, search results were prioritized using the SWIFT-Review software (Sciome, Durham NC, https://www.sciome.com/swift-review/). This software was used to identify the references most closely related to the PEOE statement as determined by the software created tags. Relevant references identified by SWIFT were then screened in Distiller SR (Evidence Partners) using the defined PEOE criteria. Human screeners additionally evaluated references for their suitability to meet the Bradford-Hill criteria. At the end of the process, screened-in studies were used for the WOE evaluation.
The present cataract AOP was continually refined throughout the screening process based on evidence extracted from the literature. The final pathway includes several KEs previously existing in the AOP Wiki: deposition of energy (KE #1686), increased oxidative stress (KE #1392), increased DNA strand breaks (KE #1635), increased oxidative damage to DNA (KE #1634), inadequate repair (KE #155), increased mutations (KE #185), increased chromosomal aberrations (KE #1636), and increased cell proliferation (KE #870). Newly created KEs for this pathway include modified proteins (KE #2081) and cataracts (KE #2083). It should be noted that the WOE supporting this AOP is predominantly from space exposures, unless there was no available evidence, in which case other types of radiation stressors supported the response-response relationships. Human and animal studies were prioritized unless data was limited, and then in vitro studies were used to support the KERs. Due to the regulatory application, studies using relevant eye lens models were prioritized.

Evidence for chemical initiation (Deposition of Energy):
It is well documented that ionizing radiation( (eg. X-rays, gamma, photons, alpha, beta, neutrons, heavy ions) leads to energy deposition on the atoms and molecules of the substrate. Many studies, have demonstrated that the type of radiation and distance from source has an impact on the pattern of energy deposition (Alloni, et al. 2014). High linear energy transfer (LET) radiation has been associated with higher-energy deposits (Liamsuwan et al., 2014) that are more densely-packed and cause more complex effects within the particle track (Hada and Georgakilas, 2008; Okayasu, 2012ab; Lorat et al., 2015; Nikitaki et al., 2016) in comparison to low LET radiation. Parameters such as mean lineal energy, dose mean lineal energy, frequency mean specific energy and dose mean specific energy can impact track structure of the traversed energy into a medium (Friedland et al., 2017). The detection of energy deposition by ionizing radiation can be demonstrated with the use of fluorescent nuclear track detectors (FNTDs). FNTDs used in conjunction with fluorescent microscopy, are able to visualize radiation tracks produced by ionizing radiation (Niklas et al., 2013; Kodaira et al., 2015; Sawakuchi and Akselrod, 2016). In addition, these FNTD chips can quantify the LET of primary and secondary radiation tracks up to 0.47 keV/um (Sawakuchi and Akselrod, 2016). This co-visualization of the radiation tracks and the cell markers enable the mapping of the radiation trajectory to specific cellular compartments, and the identification of accrued damage (Niklas et al., 2013; Kodaira et al., 2015). There are no known chemical initiators or prototypes that can mimic the MIE.

Overall assessment:
Summary of evidence (KE & KER relationships and evidence)
This assessment provides an overview of the pathway. Further details and references can be found in the individual KEs and KERs and within the AOP report.
Biological Plausibility
This AOP begins with an MIE (deposition of energy) and then branches to cataract formation either from modified proteins or through DNA damage processes. Ionization events from deposition of energy interact directly or indirectly with the DNA. Indirect damage can also occur when water molecules dissociate producing radicals such as reactive oxygen species (ROS) that induce DNA breaks (Ahmadi et al., 2022). Moreover, a cascade of ionization events can cause the formation of clustered damage (Joiner and van der Kogel, 2009). Many studies use ultraviolet radiation as a stressor, and it is important to note that ionizing and non-ionizing radiation interact through different mechanisms when inducing cataracts. Ionizing radiation can remove tightly bound electrons from atoms to create charged particles, but also excite molecules without ionization. The absorption of non-ionizing radiation results in heat generation from molecular vibrations (Alcócer et al., 2020).
Deposition of energy can also lead to high levels of ROS and reactive nitrogen species (RNS) (collectively RONS) (Tangvarasittichai & Tangvarasittichai, 2019). There are several pathways leading to ROS, but radiolysis is the most prominent. Free radicals can combine to produce hydrogen peroxide, hydroxide, superoxide, and hydroxyl (Tian et al., 2017; Venkatesulu et al., 2018). Interactions with NO can also lead to RNS (Wang et al., 2019). Additionally, deposited energy can directly upregulate enzymes involved in reactive RONS production (de Jager et al., 2017). Activation of nicotinamide adenine dinucleotide phosphate (NADPH) oxidase (NOX) within mitochondria can generate more ROS (Soloviev & Kizub, 2019). Energy absorption by an unstable molecule, such as the chromophore NADPH (Jurja et al., 2014), is another route for radical production. Overwhelming amounts of free radicals can decrease antioxidant levels, causing oxidative stress (Wang et al., 2019).
Protein damage leading to cataracts
Alongside DNA as a target to energy deposition, other macromolecules can be damaged. In terms of cataracts, there is much evidence to show that protein modifications such as phosphorylation, deamidation, oxidation, disulfide bonds (Hanson et al., 2000), increased cross-linking, altered water-solubility, and increased protein aggregation are critical to disease progression (Fochler & Durchschlag, 1997; Reisz et al., 2014; Wang et al. 2020; Chandrasekher et al., 2004 ). ROS can also cause many alterations including conformational changes, protein cross-link formation, oxidation of amino acid side chains (Uwineza et al., 2019), and protein aggregation (Moreau et al., 2012). For example, alpha crystallin aggregation can be induced by free radicals oxidizing the thiol groups (Cabrera & Chihuailaf, 2011; Moreau & King 2012; Stohs, 1995). Finally, these modified proteins can lead directly to cataracts, the AO. Aggregated proteins cause improper lens epithelial cell (LEC) organization and increases light scattering, therefore resulting in lens opacity (Hamada et al., 2014). Additionally, modifications to connexin protein can lead to improper LEC layering, which has been linked to cataracts in humans (NCRP, 2016).
DNA damage leading to cataracts
Oxidative stress is also directly connected to increased DNA strand breaks. Cells under oxidative stress have excessive levels of ROS, molecules that can oxidize and remove nitrogenous bases, producing nicks in the DNA strand known as single strand breaks (SSB). Under circumstances when multiple SSBs are in close proximity, they may combine to form double strand breaks (DSB). Furthermore, these strand breaks and a combination of various DNA abnormalities occurring in close proximity can create complex lesions that are more difficult to repair (Nickoloff et al., 2020). The formation of SSBs induces base excision repair (BER), a DNA repair mechanism; however, cells are often unable to support multiple sites of repair in one area, leading to residual unrepaired SSBs that will increase the number of DSBs. It has been shown that radiation-generated ROS are more likely to produce clustered damage (Cannan & Pederson, 2016). Increased oxidative stress can also lead to increased oxidative DNA damage. In this case, ROS can induce DNA lesions, such as oxidized nucleotides or DNA breaks (Collins, 2014).
DNA strand breaks can lead to inadequate DNA repair. DSBs, the most detrimental form of this damage (Iliakis et al., 2015), are often formed in the G1 phase of the cell cycle. Cells utilize various systems to repair DNA damage, the most error-prone pathway being non-homologous end-joining (NHEJ). Since NHEJ is an active pathway for DNA DSB repair in the G1 phase of the cell cycle, DSBs are repaired using this pathway, leading to decreased repair accuracy (Jeggo et al., 1998). Although NHEJ is predominantly the preferred repair mechanism throughout the cell cycle, homologous recombination (HR) and single-stranded annealing (SSA) are favored during the S and G2 phases in scenarios where the NHEJ repair pathway is inhibited. The absence of HR leading to an increase in SSA activity is still a matter to debate (Ceccaldi et al., 2016). Furthermore, clustered damage generated by high linear energy transfer radiation (Nikitaki et al., 2016), overwhelms the repair systems, leading to increased probability of inadequate repair (Tsao, 2007).
Similarly, increased oxidative damage to DNA can also lead to inadequate repair. Repair systems are unable to deal with increased levels of lesions within a small area, resulting in decreased repair ability and therefore, inadequate repair (Georgakilas et al., 2013). Moreover, unrepaired oxidative lesions may be incorrectly bypassed during DNA replication, leading to the insertion of incorrect bases opposite unrepaired lesions (Shah et al., 2018). Imbalances between the level of oxidative DNA lesions and cellular repair capacity can also lead to inadequate repair (Brenerman et al., 2014). Non-DSB oxidative DNA damage can alter nuclease or glycosylase activity, resulting in decreased local DNA repair ability (Georgakilas et al., 2013).
One of the possible outcomes of inadequate repair is increased mutations. DNA repair mechanisms, such as NHEJ (Sishc & Davis, 2017), break-induced replication (BIR), and microhomology-mediated break-induced replication (MMBIR) can be error-prone, leading to increased mutagenesis and genomic instability (Kramara et al., 2018).
Inadequate repair can also lead to increased chromosomal aberrations (CA). The best-known model for this KER holds that unrepaired DSBs eventually lead to CAs (Schipler & Iliakis, 2013). Alternate models suggests that CAs occur when the enzymes responsible for binding DNA strands during the repair of enzyme-induced DNA breaks dysfunctions. Failure of different binding enzymes would lead to different forms of CAs (Bignold, 2009).
Increased mutations and increased CAs are both linked to increased cell proliferation; however, as no lens-specific data was found, the existing relationships in the Wiki (KER: 1978 and 1979) have not been altered. This presents a possible focus for future research.
Finally, increased cell proliferation of the metabolically active LECs can lead to cataracts. The lens is composed of several zones, with the germinative zone (GZ) being the only one that is mitotically active. In healthy lenses, cells in the GZ replicate and differentiate into lens fiber cells (LFCs). The LFCs are organelle-free, allowing light to pass through the lens. However, in cases of increased proliferation, cells are forced out of the GZ before forming fully differentiated LFCs. These improperly differentiated cells have not lost all of their organelles, resulting in reduced lens transparency (Ainsbury et al., 2016; Hamada, 2017; McCarron et al., 2022). As the lens is a closed system with little turnover, these cells are not removed, and their accumulation contributes to the cataractogenic load, a gradual lens opacification throughout life, which can eventually lead to cataracts (Ainsbury et al., 2016; Uwineza et al., 2019).
Time- and dose- and incidence-concordance
Overall evidence of time- and dose-concordance is moderate to low throughout the AOP. Certain relationships, particularly those directly connected with deposition of energy, are well supported with measurable changes in expression in a temporal and dose concordant manner. However, KEs at the cellular and organ level are generally supported by a weaker WOE with inconsistencies. The use of different models, time-points and radiation types across studies may be the reason for inconsistencies.
Evidence of time concordance is demonstrated by the occurrence of upstream KEs at earlier timepoints than the downstream KEs. Time concordance involving deposition of energy is well supported by studies showing the deposition of energy followed by downstream changes later in a time course. Studies using in vitro and in vivo models have found downstream effects occurring within minutes to years of the MIE. For example, oxidative stress in human LECs can occur within an hour following 0.25 Gy γ-rays exposure (Ahmadi et al., 2022), while it may take months to years for cataract development under radiotherapy or space radiation exposure (Gragoudas et al., 1995; Cucinotta et al., 2001). However, cellular and organ level events are not well-studied to demonstrate consistent time concordance.
Studies in the AOP provide evidence of upstream KEs observed at the same doses or lower doses as the downstream KEs. The KERs directly involving the deposition of energy contain the most evidence for dose concordance. Downstream KERs have limited support for dose concordance in a lens model but are supported with evidence from other cell types.
A few studies demonstrate greater changes produced by the upstream KE than the downstream KE following a stressor (incidence concordance). One KER showing incidence concordance is oxidative stress to DNA strand breaks. For example, there was a 5x increase of DNA strand breaks, while only a ~1.4-fold increase in oxidative stress marker in human LECs (Liu et al., 2013a).

Domain of applicability:
Overall, this AOP is applicable to all organisms with DNA that require a clear lens for vision. Of these, Homo sapiens (humans), Mus musculus (mice), and Rattus norvegicus (rats) had a moderate level of support, and Oryctolagus cuniculus (rabbits) had a low level of support throughout most of the pathway. However, portions of the pathway were also supported in Bos taurus (bovine), Sus scrofa (pigs), Cavia porcellus (guinea pigs), Sciurus linnaeus (squirrels), Macaca mulatta (monkeys) and Anura (frogs).
This AOP is also applicable to all life stages, with a moderate level of support. However, it should also be noted that cataracts are primarily an age-related disease, generally occurring in humans after the age of 50 (Liu et al., 2017). As such, older organisms are at a higher risk of radiation-induced cataracts, as a gradual opacification of the lens may have already begun.

Essentiality of the key events:
The present AOP encompasses several notable uncertainties.
-
There is no objective, universally acknowledged, definition for cataracts. A large variety of cataract scoring systems are used, with the major ones being the Lens Opacities Classification System I, II, and III (LOC I, II, and III), and the Merriam-Focht Cataract Scoring System. However, they are all subjective, relying partly on the examiner’s judgement.
-
Many studies do not directly measure cataracts, instead measuring indirect indicators, such as minor opacities, that do not always progress into cataracts.
-
Observation periods used in many studies may be too short to account for cataract development, leading to an apparent decrease in cataract prevalence.
-
Certain KERs, such as increased oxidative stress to increased oxidative DNA damage, increased oxidative stress to increased DNA strand breaks, increased oxidative stress to modified proteins, modified proteins to cataracts, inadequate DNA repair to cataracts, increased oxidative stress to cataracts, and deposition of energy to increased cell proliferation are only weakly supported by empirical evidence.
-
KERs describing increased oxidative DNA damage to inadequate DNA repair, inadequate DNA repair to increased mutations, inadequate DNA repair to increased chromosomal aberrations, and increased oxidative DNA damage to increased DNA strand breaks, while supported by non-lens evidence, are not supported by lens-based studies.
-
The use of different assays to assess KEs can result in diverse quantitative interpretations of data.
Essentiality of the Key Events
Essentiality of the Deposition of Energy (MIE#1686)
-
Radiation exposure increases levels of DNA strand breaks (Reddy et al., 1998; Barnard et al., 2019; Barnard et al., 2021), modified proteins (Zigman et al., 1975; Abdelkawi et al., 2008; Anbaraki et al., 2016), oxidative stress (Zigman et al., 1995; Zigman et al., 2000; Kubo et al., 2010; Ahmadi et al., 2022), oxidative DNA damage (Pendergrass et al., 2010; Bahia et al., 2018), chromosomal aberrations (Dalke et al., 2018; Bains et al., 2019; Udroiu et al., 2020), cell proliferation (Pirie & Drance, 1959; Markiewicz et al., 2015; Bahia et al., 2018), and cataracts (Worgul et al., 1993; Jones et al., 2007; Kocer et al., 2007) above background levels. Removing/reducing the amount of radiation decreases the amount of damage to macromolecules found within the cell.
Essentiality of Increased Oxidative Damage to DNA (KE#1634)
-
Depletion of antioxidant removing enzymes reduces oxidative DNA damage and initiate adequate repair mechanisms (Mesa & Bassnett, 2013) and increases DNA breaks (Domijan et al., 2006).
Essentiality of Increased DNA Strand Breaks (KE#1635)
-
It is difficult to demonstrate the essentiality of increased DNA strand breaks as there are no modulators that can alter the KE and show effects to inadequate repair. However, it has been indirectly demonstrated that knock-out of mechanism related to repair processes can lead to increased strand breaks.
Essentiality of Inadequate DNA Repair (KE#155)
-
The essentiality of inadequate DNA repair can be assessed through knock-out studies examining the effect of altering important repair genes on downstream KEs. In this way, inadequate DNA repair has been found to be essential in increasing mutations (Perera et al., 2016), chromosomal aberrations (Wilhelm et al., 2014), and cataracts (Kleiman et al., 2007) above background levels. For example, cataracts are up to 90% more common in ATM mutant mice, which have decreased DNA repair, compared to wild type mice (Worgul et al., 2002).
Essentiality of Increased Mutations (KE#185)
-
The essentiality of this KE has been assessed as part of other AOPs, as described in the overall assessment of AOP #272. However, there was no available data from eye lens models to demonstrate the essentiality of this KE and show the effects on downstream KEs.
Essentiality of Increased Chromosomal Aberrations (KE#1636)
-
The essentiality of this KE has been assessed as part of other AOPs, as described in the overall assessment of AOP #272. However, there was no available data from eye lens models to demonstrate the essentiality of this KE and show the effects on downstream KEs.
Essentiality of Increased Cell Proliferation (KE#870)
-
There is a moderate level of evidence supporting the essentiality of increased cell proliferation. Mice with decreased cell proliferation (Ptch1) have lower lens opacity compared to wild-type mice (McCarron et al., 2021) and vice versa (De Stefano et al., 2021).
Essentiality of Oxidative Stress (KE#1392)
-
Oxidative stress causes an increase in levels of DNA strand breaks (Li et al., 1998; Liu et al., 2013b; Cencer et al., 2018; Ahmadi et al., 2022) and cataract indicators (Karslioǧlu et al., 2005; Varma et al., 2011; Liu et al., 2013b; Qin et al., 2019) above background levels. Additionally, inhibition of oxidative stress reduces DNA strand breaks (Spector et al., 1997; Liu et al., 2013b) and cataract risk (Van Kuijk, 1991; Spector, 1995; Smith et al., 2016; Qin et al., 2019).
Essentiality of Modified Proteins (KE#2081)
-
There is a low level of evidence supporting the essentiality of radiation in promoting modified proteins above a normal level. One study found that return of the lens protein solubility ratio to near control levels resulted in decreased lens opacity (Menard et al., 1986).

Weight of evidence:
1. Support for Biological Plausibility | Defining Question | High | Moderate | Low
Is there a mechanistic relationship between KEup and KEdown consistent with established biological knowledge? | Extensive understanding of the KER based on extensive previous documentation and broad acceptance. | KER is plausible based on analogy to accepted biological relationships, but scientific understanding is incomplete | Empirical support for association between KEs, but the structural or functional relationship between them is not understood.
MIE#1686→ KE#1635: Deposition of energy → Increase DNA strand breaks | High It is well established that deposition of energy can cause various types of DNA damage including SSBs and DSBs. Structural damage from the deposited energy can induce chemical modifications in the form of breaks to the phosphodiester backbone of both strands of the DNA. DSBs are also often formed by indirect interactions with radiation through water radiolysis and subsequent reactive oxygen species generation that can then damage the DNA.
MIE#1686→ KE#2081: Deposition of Energy → Modified Proteins | High It is well established that the deposition of energy leads to protein modifications. Energy deposited into cells, results in proteins undergoing post-translational modifications. These modifications culminate into larger protein changes such as high molecular weight aggregates and water-insolubility.
MIE#1686→ KE#1392: Deposition of Energy → Oxidative Stress | High When deposited energy reaches a cell it reacts with water and organic materials to produce free radicals such as ROS. If the ROS cannot be eliminated quickly and efficiently enough by the cell’s defense system, oxidative stress ensues.
KE#1392→ KE#1634: Oxidative Stress →Increase Oxidative DNA Damage | High There is a large amount of evidence supporting the mechanistic relationship between increased oxidative stress and increased oxidative DNA damage. ROS react with DNA, causing changes such as DNA-protein cross-links, inter and intra-strand links, tandem base lesions, single and double strand breaks, abasic sites, and oxidized bases. The most common and best-studied lesion is 8-oxodG.
KE#1392→ KE#1635: Oxidative Stress → Increase, DNA Strand Breaks | High There is a strong understanding of the mechanistic relationship between increased oxidative stress leading to increased DNA strand breaks. ROS oxidize bases on the DNA strand, triggering base excision repair, which removes the altered bases. These altered bases are usually adenine and guanine, as they have the lowest oxidation potentials. When multiple bases in close proximity are removed, the repair efforts cause strain which can lead to strand breaks. Increased levels of ROS have also been linked to DNA strand fragmentation. Furthermore, decreased antioxidant levels have also been linked to increased DNA strand damage.
KE#1392→ KE#2081: Oxidative Stress → Modified Proteins | High There is high evidence to support increased oxidative stress leading to modified proteins. Studies show that following increases in ROS, proteins undergo cross-linking, thiol group oxidation, increased disulfide bonds, and amino acid oxidation and carbonylation. The increased amount of inter-protein linkages leads to aggregation, insolubility, and reduced chaperone action.
KE#1634→ KE#155: Increase, Oxidative DNA Damage → Inadequate DNA Repair | High There is a risk of increased genomic instability and mutation potential associated with repairing the lesions. The high-risk area can become resistant to repair when non-DSB oxidative DNA damage results in altered nuclease or glycosylase activity. There are limited data from eye lens models to support this relationship. However, this KER has been assessed as part of other AOPs, as described in the overall assessment of AOP #296.
KE#1635→ KE#155: Increase DNA strand breaks → Inadequate DNA repair | High It is well recognized that almost all types of DNA lesions will result in recruitment of repair enzymes and factors to the site of damage, and the pathway involved in the repair of DSBs has been well-documented in a number of reviews, many of which also discuss the error-prone nature of DNA repair. Error-prone repair processes are particularly important when DSBs are biologically induced and repaired during V(D)J recombination of developing lymphocytes and during meiotic divisions to generate gametes.
KE#155→ KE#185: Inadequate DNA Repair → Increase, Mutations | High This KER has been assessed as part of other AOPs, as described in the overall assessment of AOP #272. However, there was no available data from eye lens models to support this relationship.
KE#155→ KE#1636: Inadequate DNA Repair → Increase, Chromosomal Aberrations | High There is low support for the biological plausibility of this relationship in lens cells; however, the relationship is well supported in other cell types. One of the repair mechanisms most commonly used for DSBs is NHEJ, which is error-prone and can lead to CAs.
MIE#1686→ KE#1634: Deposition of energy → Increase oxidative DNA damage | High A large body of evidence supports the biological plausibility of this KER. The deposition of energy produces ROS, which then overwhelms the cell’s defense mechanisms and induces a state of oxidative stress, leading to increases in oxidative DNA damage. For energy such as ultraviolet (UV), a form of electromagnetic radiation, this process occurs through the MAPK pathway.
MIE#1686→ KE#1636: Deposition of energy → Increase chromosomal aberrations | High Extensive and diverse data from human, animal and in vitro-based studies show ionizing radiation induces a rich variety of chromosomal aberrations. The mechanism leading from deposition of energy to chromosomal aberrations has been described in several reviews. Other evidence is derived from studies examining the mechanism of copy number variant formation and induction of radiation-induced chromothripsis.
MIE#1686→ KE#870: Deposition of Energy → Increase, Cell Proliferation | Moderate There is moderate available information to support the mechanistic relationship between energy deposition to increase cell proliferation. Energy deposited onto cells causes increased cell proliferation via the combined efforts of oncogene activation, tumor suppressor deactivation, and upregulated signaling pathways.
MIE#1686→ KE#2083: Deposition of Energy → Cataracts | High It is well understood that the deposition of radiation energy leads to cataract development. It has been clearly shown that radiation affects lenses structurally. These structural changes can be characterized by the measurement of lens opacification. Opacification may be the result of uncontrolled cell proliferation due to overwhelming DNA damages and conformational alteration in lens crystallin proteins. However, the effect of radiation on the functionality of lenses is uncertain, since adverse effects of opacification on vision are largely dependent on the proportion and location of the opacification. Whether minor opacification progress into vision-impairing cataracts is also uncertain.
KE#2081→ KE#2083: Modified Proteins → Cataracts | High It is well understood that the alteration of proteins leads to the development of cataracts/increased lens opacity. Changes in protein confirmation leads to aggregation, altering the ability of light to pass to the lens and leading to opaque regions within the eye. Protein alterations also result in the loss of protein functionality, which prevents repair and causes structural disorganization of lens proteins and loss of transparency and eventual cataracts.
KE#155→ KE#2083: Inadequate DNA Repair → Cataracts | Moderate There is moderate evidence to support inadequate DNA repair leading to the development of cataracts. Poor DNA repair leads to aberrant lens fiber cell differentiation, contributing to light scattering and cataracts.
KE#1392→ KE#2083: Oxidative stress → Cataracts | High There is a large amount of evidence for the biological plausibility of increases in oxidative stress leading to cataracts. This includes various different pathways such as protein oxidation, lipid peroxidation, increased calcium levels, DNA damage, apoptosis, and gap junction damage. The best-studied pathway, through increased protein oxidation, results in increased protein cross-linking, leading to decreased protein solubility, increased protein aggregation, increased light scattering, and therefore increased lens opacity and cataract occurrence.
KE#870→ KE#2083: Increase, Cell Proliferation → Cataracts | Moderate There is biological plausibility support for the relation between increased cell proliferation and cataracts. Since the lens is a closed system with little turnover, the increased proliferation of the metabolically active LECs can result in cataracts. Gradual lens opacification and eventual cataract development can result from the improperly differentiated and proliferating cells that are not removed from the system.
KE#1634→ KE#1635: Increase, Oxidative DNA Damage → Increase, DNA Strand Breaks | Moderate There is moderate support for the biological plausibility of this relationship, the mechanism is generally understood. Findings include guanine and adenine being the most likely bases to be damaged, and clustered oxidized bases raise the risk of strand breaks.
2. Support for Essentiality of KEs | Defining Question | High | Moderate | Low
Are downstream KEs and/or the AO prevented if an upstream KE is blocked? | Direct evidence from specifically designed experimental studies illustrating essentiality for at least one of the important KEs | Indirect evidence that sufficient modification of an expected modulating factor attenuates or augments a KE | No or contradictory experimental evidence of the essentiality of any of the KEs.
MIE#1686: Deposition of energy | High Radiation exposure has been found to increase levels of DNA strand breaks, modified proteins, oxidative stress, oxidative DNA damage, chromosomal aberrations, cell proliferation, and cataracts above background levels. Removing the amount of radiation decreases the amount of damage to macromolecules found within the cell.
KE#1634: Increase, oxidative damage to DNA | Moderate Depletion of antioxidant removing enzymes can reduce oxidative DNA damage and initiate adequate repair mechanisms and increased DNA breaks.
KE#1635: Increase, DNA strand breaks | Low The essentiality of increased DNA strand breaks is difficult to demonstrate as there are no modulators that can alter the KE and show effects to inadequate repair. However, indirectly, it has been shown that knock-out of mechanism related to repair processes can lead to increased strand breaks.
KE#155: Inadequate DNA repair | High The essentiality of inadequate DNA repair can be assessed through knock-out studies examining the effect of altering important repair genes on downstream KEs. In this way, inadequate DNA repair has been found to be essential in increasing mutations, chromosomal aberrations, and cataracts above background levels.
KE#870: Increase, cell proliferation | Moderate There is a moderate level of evidence supporting the essentiality of increased cell proliferation leading to cataracts. Under homeostatic conditions, cells duplicate at a rate set by the speed of the cell cycle. Any disruption in regulators of the cell cycle can result in cellular transformation. Cell proliferation rates can be altered via deposited energy-induced genetic alterations, signaling pathway activation, and increased production of growth factors.
KE#1392: Oxidative stress | Moderate Oxidative stress increases levels of DNA strand breaks above background levels. Inhibition of oxidative stress through the use of antioxidants reduces DNA strand breaks.
KE#2081: Modified proteins | Low There is a low level of evidence supporting the essentiality of radiation in promoting modified proteins above a normal level.
3. Empirical Support for KERs | Defining Question | High | Moderate | Low
Does empirical evidence support that a change in KEup leads to an appropriate change in KEdown? Does KEup occur at lower doses and earlier time points than KE down and is the incidence of KEup> than that for KEdown? Inconsistencies? | Multiple studies showing dependent change in both events following exposure to a wide range of specific stressors. No or few critical data gaps or conflicting data | Demonstrated dependent change in both events following exposure to a small number of stressors. Some inconsistencies with expected pattern that can be explained by various factors. | Limited or no studies reporting dependent change in both events following exposure to a specific stressor; and/or significant inconsistencies in empirical support across taxa and species that don’t align with hypothesized AOP
MIE#1686→ KE#1635: Deposition of energy → Increase DNA strand breaks | High There is a high level of empirical evidence to support the relationship between energy deposition and increased DNA strand breaks. The evidence collected to support this relationship was gathered from various in vitro and in vivo studies. Various stressors were applied, including X-rays, gamma rays, protons and photons. The studies supported a dose and time concordance between the deposition of energy and DNA strand breaks.